SORBS2
Type: protein
Organism: Homo sapiens
Identifier: O94875
Protein name: Sorbin and SH3 domain-containing protein 2

Curated causal relations that act on it:
- CBL (E3 ubiquitin-protein ligase CBL) down-regulates SORBS2 by ubiquitination.
  Evidence (PMID 12475393; Homo sapiens): Cbl-argbp2 complex mediates ubiquitination and degradation of c-abl